UDP-alpha-D-glucuronate:cyanidin-3-O-(6-O-malonyl-beta-D-glucoside) 2-O-beta-D-glucuronosyltransferase
KEGG reaction R07932

Equation:
Cyanidin 3-O-(6-O-malonyl-beta-D-glucoside) + UDP-glucuronate <=> Cyanidin-3-O-(6''-O-malonyl-2''-O-glucuronyl)glucoside + UDP

Compounds:
* UDP (C00015, C9H14N2O12P2)
* UDP-glucuronate (C00167, C15H22N2O18P2)
* Cyanidin 3-O-(6-O-malonyl-beta-D-glucoside) (C12643, C24H23O14)
* Cyanidin-3-O-(6''-O-malonyl-2''-O-glucuronyl)glucoside (C16373, C30H31O20)

Substrate-product pairs:
* UDP / UDP-glucuronate (RC00005)
* Cyanidin 3-O-(6-O-malonyl-beta-D-glucoside) / Cyanidin-3-O-(6''-O-malonyl-2''-O-glucuronyl)glucoside (RC00049)

Pathways:
* Anthocyanin biosynthesis (map00942)

Enzymes:
* cyanidin-3-O-glucoside 2''-O-glucuronosyltransferase (EC 2.4.1.254)

Orthologs:
* cyanidin-3-O-glucoside 2''-O-glucuronosyltransferase (UGAT, K12937)

Comment:
* UDP-glucuronic acid:anthocyanin glucuronosyltransferase
